Organism: Acinetobacter baumannii (strain AB0057)

Member: Coenzyme PQQ synthesis protein B, gene pqqB (AB57_1989), UniProt B7I6M5
  Function: May be involved in the transport of PQQ or its precursor to the periplasm.
  Evidence for the pathway: by sequence model
Member: Pyrroloquinoline-quinone synthase, gene pqqC (AB57_1990), UniProt B7I6M6, EC 1.3.3.11
  6-(2-amino-2-carboxyethyl)-7,8-dioxo-1,2,3,4,7,8-hexahydroquinoline-2,4-dicarboxylate + 3 O2 = pyrroloquinoline quinone + 2 H2O2 + 2 H2O + H(+) [RHEA:10692]
  Evidence for the pathway: by sequence model
Member: PqqA binding protein, gene pqqD (AB57_1991), UniProt B7I6M7
  Function: Functions as a PqqA binding protein and presents PqqA to PqqE, in the pyrroloquinoline quinone (PQQ) biosynthetic pathway.
  Evidence for the pathway: by sequence model
Member: PqqA peptide cyclase, gene pqqE (AB57_1992), UniProt B7I6M8, EC 1.21.98.4
  [PQQ precursor protein] + S-adenosyl-L-methionine = E-Y cross-linked-[PQQ precursor protein] + 5'-deoxyadenosine + L-methionine + H(+) [RHEA:56836]
  Cofactors: [4Fe-4S] cluster
  Evidence for the pathway: by sequence model

Pathway: pyrroloquinoline quinone biosynthesis (cofactor biosynthesis) in Acinetobacter baumannii (strain AB0057).
